iCstr1115FB23 (BioModels MODEL2304270002): Reactions with no subsystem (part 7 of 8)
Organism: Corynebacterium striatum
1047 reactions and 419 genes.

- 2-Demethylmenaquinone 8 + S-Adenosyl-L-methionine -> S-Adenosyl-L-homocysteine + H+ + Menaquinone 8 in the default. S-adenosylmethione:2-demethylmenaquinone methyltransferase, encoded by I6I72_RS13315 [I6I72_13315] or I6I72_RS05090 [I6I72_05090]. MetaNetX MNXR95823.
- DATP + H2O -> DAMP + H+ + Diphosphate in the default. Nucleoside triphosphate pyrophosphorylase (datp) (EC 3.6.1.19, 3.6.1.9), encoded by I6I72_RS11320 [I6I72_11320] or I6I72_RS02270 [I6I72_02270]. Rhea 28334, 28335; MetaNetX MNXR97173.
- GTP + H2O -> Guanosine + Inorganic triphosphate in the default. Nucleoside triphosphate tripolyhydrolase, encoded by I6I72_RS11030 [I6I72_11030]. Rhea 30559, 30560; MetaNetX MNXR102058.
- Guanosine + Phosphate -> Guanine + Alpha-D-Ribose 1-phosphate in the default. Purine-nucleoside phosphorylase (Guanosine), encoded by deoD [I6I72_11135].
- AMP + Inorganic triphosphate <-> ADP + Diphosphate in the default. Adenylate kinase (Inorganic triphosphate) (EC 2.7.4.3), encoded by I6I72_RS04695 [I6I72_04695]. MetaNetX MNXR95451.
- H2O + Inorganic triphosphate -> H+ + Phosphate + Diphosphate in the default. Inorganic triphosphatase (EC 3.6.1.25), encoded by I6I72_RS05330 [I6I72_05330]. Rhea 14157, 14158; KEGG R00138; MetaNetX MNXR103069.
- O2 (o2_e) <-> O2 (o2_p) in the default. Oxygen transport via diffusion (extracellular to periplasm), spontaneous (no gene). MetaNetX MNXR102090.
- O2 (o2_p) <-> O2 (o2_c) in the default. O2 transport via diffusion (periplasm), spontaneous (no gene). MetaNetX MNXR102090.
- Octanoate (n-C8:0) (octa_e) <-> Octanoate (n-C8:0) (octa_p) in the default. Octanoate transport via diffusion (extracellular to periplasm), no gene assigned. Rhea 29759, 29760; MetaNetX MNXR99126.
- ATP + CoA + H+ + Octanoate (n-C8:0) -> AMP + H+ + Octanoyl-CoA (n-C8:0CoA) + Diphosphate in the default. Fatty-acid-CoA ligase (octanoate transport via vectoral Co-A coupling), encoded by I6I72_RS05385 [I6I72_05385] or I6I72_RS05395 [I6I72_05395]. Rhea 51824, 51825; MetaNetX MNXR99206.
- H2O + Octanoyl-CoA (n-C8:0CoA) -> CoA + H+ + Octanoate (n-C8:0) in the default. Fatty-acid-CoA thioesterase (octanoate), encoded by I6I72_RS13045 [I6I72_13045]. Rhea 30143, 30144; MetaNetX MNXR99140.
- (S)-3-Methyl-2-oxopentanoate + CoA + NAD+ -> 2-Methylbutanoyl-CoA + CO2 + NADH in the default. 2-oxoisovalerate dehydrogenase (acylating; 3-methyl-2-oxopentanoate) (EC 1.2.1.25), no gene assigned. Rhea 30907, 30908; MetaNetX MNXR102174.
- 2 2-Methylbutanoyl-CoA + O2 -> 2 Trans-2-Methylbut-2-enoyl-CoA + 2 H2O in the default. Acyl CoA dehydrogenase  2 methylbutnoyl CoA (EC 1.3.99.2), no gene assigned. MetaNetX MNXR95309.
- 5-Carboxy-2-oxohept-3-enedioate + H+ -> 2-Hydroxyhepta-2-4-dienedioate + CO2 in the default. OPET decarboxylase, encoded by I6I72_RS07440 [I6I72_07440]. MetaNetX MNXR142617.
- 2-Hydroxyhepta-2-4-dienedioate + H2O -> 4-Hydroxy-2-ketopimelate in the default. 2hh24dd hydratase, encoded by hpaH [I6I72_07460]. MetaNetX MNXR94799.
- 4-Hydroxy-2-ketopimelate -> Pyruvate + Succinic semialdehyde in the default. 4h2kpi Lyase (EC 4.1.2.52), encoded by I6I72_RS07465 [I6I72_07465]. Rhea 25788, 25789; KEGG R01645; MetaNetX MNXR95000.
- 2-Hydroxyhepta-2-4-dienedioate + H2O -> 2,4-Dihydroxyhept-2-enedioate in the default. 2hh24dd hydratase, encoded by hpaH [I6I72_07460]. MetaNetX MNXR137939.
- 2-Hydroxyhepta-2-4-dienedioate <-> 2-Oxohept-3-ene-1,7-dioate in the default. 2-hydroxyhepta-2,4-diene-1,7-dioate isomerase, encoded by I6I72_RS07440 [I6I72_07440]. MetaNetX MNXR143163.
- 5-Carboxy-2-oxohept-3-enedioate + H+ -> 2-Hydroxyhepta-2-4-dienedioate + CO2 in the default. 5 carboxy 2 oxohept 3 enedioate decarboxylation, encoded by I6I72_RS07440 [I6I72_07440]. MetaNetX MNXR142617.
- L_Ornithine -> H+ + Ammonia + L-Proline in the default. Ornithine cyclodeaminase, encoded by I6I72_RS03445 [I6I72_03445].
- Phenylacetaldehyde (pacald_e) <-> Phenylacetaldehyde (pacald_p) in the default. Phenethylacetaldehyde transport via diffusion (extracellular to periplasm), no gene assigned. MetaNetX MNXR102312.
- ATP + H2O + Phenylacetaldehyde -> ADP + H+ + Phenylacetaldehyde + Phosphate in the default. Phenylacetaldehyde transport via ABC system  periplasm, encoded by I6I72_RS08715 [I6I72_08715].
- NADH + Phenylacetaldehyde + H+ <-> NAD+ + Phenylethyl alcohol in the default. Aryl alcohol dehydrogenase, encoded by I6I72_RS02295 [I6I72_02295].
- H+ + NADPH + O2 + Phenylacetyl-CoA -> H2O + NADP+ + Ring 1,2-epoxyphenylacetyl-CoA in the default. Ring 1,2-phenylacetyl-CoA epoxidase (NADPH), encoded by (paaE [I6I72_08005] and paaD [I6I72_08010] and paaB [I6I72_08020] and paaA [I6I72_08025]) or (paaE [I6I72_08005] and paaD [I6I72_08010] and paaC [I6I72_08015] and paaB [I6I72_08020] and paaA [I6I72_08025]). MetaNetX MNXR102314.
- Ring 1,2-epoxyphenylacetyl-CoA <-> 2-oxepin-2(3H)-ylideneacetyl-CoA in the default. Ring 1,2-epoxyphenylacetyl-CoA isomerase (oxepin-CoA forming), no gene assigned. MetaNetX MNXR103993.
- 2-oxepin-2(3H)-ylideneacetyl-CoA + 2 H2O + NADP+ -> 3-oxo-5,6-dehydrosuberyl-CoA + 2 H+ + NADPH in the default. Oxepin-CoA hydrolase/ 3-oxo-5,6-dehydrosuberyl-CoA semialdehyde dehydrogenase (NADP+), encoded by paaZ [I6I72_07945]. Rhea 34875, 34876; MetaNetX MNXR102240.
- 3-oxo-5,6-dehydrosuberyl-CoA + CoA -> 2,3-dehydroadipyl-CoA + Acetyl-CoA in the default. 3-oxo-5,6-dehydrosuberyl-CoA thiolase (EC 2.3.1.223), encoded by I6I72_RS07995 [I6I72_07995]. Rhea 34439, 34440; MetaNetX MNXR102241.
- 2,3-dehydroadipyl-CoA + H2O <-> (3S)-3-Hydroxyadipyl-CoA in the default. 2,3-dehydroadipyl-CoA hydratase (EC 4.2.1.17), encoded by I6I72_RS07990 [I6I72_07990] or I6I72_RS08000 [I6I72_08000]. Rhea 34863, 34864; MetaNetX MNXR97357.
- (3S)-3-Hydroxyadipyl-CoA -> Hydrogen + 3-Oxoadipyl-CoA in the default. 3-hydroxyadipyl-CoA dehydrogenase, no gene assigned. MetaNetX MNXR100554.
- Hydrogen + O2 + Phenylacetyl-CoA -> 1,2-Dihydroxy-1,2-dihydrophenylacetyl-CoA in the default. Phenylacetyl-CoA oxygenase/reductase, encoded by paaE [I6I72_08005] and paaD [I6I72_08010] and paaC [I6I72_08015] and paaB [I6I72_08020] and paaA [I6I72_08025]. MetaNetX MNXR102613.
- 1,2-Dihydroxy-1,2-dihydrophenylacetyl-CoA + CoA + 2 H2O -> (3S)-3-Hydroxyadipyl-CoA + Acetyl-CoA + Hydrogen + H+ in the default. 1,2-Dihydroxy-1,2-dihydrophenylacetyl-CoA Hydratase/Isomerase/Ketothiolase complex, encoded by paaZ [I6I72_07945] and I6I72_RS07995 [I6I72_07995]. MetaNetX MNXR97429.
- H2O + Phenylacetyl-CoA -> CoA + H+ + Phenylacetic acid in the default. Phenylacetyl-CoA thioesterase, encoded by paaI [I6I72_08030].
- NAD+ + Pyridoxine 5'-phosphate -> H+ + NADH + Pyridoxal 5'-phosphate in the default. Pyridoxine 5'-phosphate oxidase (anaerboic, no gene assigned. MetaNetX MNXR102437.
- Phenethylamine (peamn_e) <-> Phenethylamine (peamn_p) in the default. Phenethylamine transport via diffusion (extracellular to periplasm), no gene assigned. Rhea 29743, 29744; MetaNetX MNXR102462.
- ATP + H2O + Phenethylamine -> ADP + H+ + Phenethylamine + Phosphate in the default. Phenyl ethylamine transport via ABC system  periplasm, encoded by I6I72_RS08715 [I6I72_08715].
- Protoheme C34H30FeN4O4 (pheme_e) <-> Protoheme C34H30FeN4O4 (pheme_c) in the default. Heme transport, encoded by I6I72_RS08620 [I6I72_08620] or I6I72_RS06370 [I6I72_06370]. MetaNetX MNXR102625.
- H+ (h_p) + Protoheme C34H30FeN4O4 (pheme_e) -> H+ (h_c) + Protoheme C34H30FeN4O4 (pheme_p) in the default. Heme ton dependend transport system  extracellular to periplasm, no gene assigned.
- ATP + H2O + Protoheme C34H30FeN4O4 -> ADP + H+ + Protoheme C34H30FeN4O4 + Phosphate in the default. Protoheme transport via ABC system  periplasm to cytosol, encoded by I6I72_RS06765 [I6I72_06765] and I6I72_RS06770 [I6I72_06770] and I6I72_RS06775 [I6I72_06775].
- ATP + H2O + L-Phenylalanine -> ADP + H+ + L-Phenylalanine + Phosphate in the default. PHEabc, encoded by I6I72_RS12860 [I6I72_12860] or I6I72_RS13285 [I6I72_13285] or I6I72_RS13280 [I6I72_13280].
- ATP + H2O + Phosphate -> ADP + H+ + 2 Phosphate in the default. Phosphate transport via ABC system (EC 3.6.3.27), encoded by I6I72_RS13165 [I6I72_13165] or pstB [I6I72_09630] or I6I72_RS03970 [I6I72_03970] or (pstS [I6I72_09615] and pstA [I6I72_09625]) or (pstC [I6I72_09620] and pstA [I6I72_09625]) or (pstS [I6I72_09615] and pstC [I6I72_09620] and pstA [I6I72_09625]). Rhea 24440, 24441; MetaNetX MNXR102870.
- H+ (h_p) + Phosphate (pi_p) -> H+ (h_c) + Phosphate (pi_c) in the default. Phosphate reversible transport via symport (periplasm), no gene assigned. Rhea 29939, 29940; MetaNetX MNXR102872.
- H+ (h_e) + (R)-Pantothenate (pnto__R_e) -> H+ (h_c) + (R)-Pantothenate (pnto__R_c) in the default. Pantothenate reversible transport via proton symport, encoded by I6I72_RS02985 [I6I72_02985]. MetaNetX MNXR103053.
- H2O + Diphosphate -> H+ + 2 Phosphate in the default. Inorganic diphosphatase (EC 3.6.1.1), encoded by I6I72_RS09225 [I6I72_09225] or I6I72_RS02270 [I6I72_02270] or I6I72_RS05330 [I6I72_05330]. Rhea 24576, 24577; KEGG R00004; MetaNetX MNXR100808.
- Propionate (n-C3:0) (ppa_e) <-> Propionate (n-C3:0) (ppa_p) in the default. Propionate transport via diffusion, no gene assigned. MetaNetX MNXR103094.
- H+ (h_p) + Propionate (n-C3:0) (ppa_p) -> H+ (h_c) + Propionate (n-C3:0) (ppa_c) in the default. H+/Propionate symporter (periplasm), encoded by I6I72_RS02985 [I6I72_02985]. MetaNetX MNXR103092.
- Sodium (na1_p) + Propionate (n-C3:0) (ppa_p) -> Sodium (na1_c) + Propionate (n-C3:0) (ppa_c) in the default. Na+/Propionate symporter (periplasm), encoded by putP [I6I72_01665] or I6I72_RS02985 [I6I72_02985]. MetaNetX MNXR103093.
- ATP + Phosphate -> ADP + Diphosphate in the default. Polyphosphate kinase, encoded by ppk2 [I6I72_02360].
- ATP + Diphosphate -> ADP + Inorganic triphosphate in the default. Polyphosphate kinase, encoded by ppk2 [I6I72_02360].
- 1.5 O2 + Protoporphyrinogen IX -> 3 H2O + Protoporphyrin in the default. Protoporphyrinogen oxidase (aerobic) (EC 1.3.3.4), encoded by prmC [I6I72_01470] or I6I72_RS05260 [I6I72_05260]. MetaNetX MNXR103128.
- Iron(II) mycobactin T + Protoporphyrin + 4 H+ -> Mycobactin T + Protoheme C34H30FeN4O4 in the default. FCLT2, encoded by I6I72_RS00555 [I6I72_00555]. MetaNetX MNXR99472.
- L-Prolinylglycine (progly_e) <-> L-Prolinylglycine (progly_p) in the default. L-Prolinylglycine transport via diffusion (extracellular to periplasm), no gene assigned. MetaNetX MNXR103191.
- ATP + H2O + L-Prolinylglycine -> ADP + H+ + Phosphate + L-Prolinylglycine in the default. L-Prolinylglycine (Pro-Gly) transport via ABC system (periplasm), encoded by (I6I72_RS10795 [I6I72_10795] and I6I72_RS10800 [I6I72_10800]) or (I6I72_RS05855 [I6I72_05855] and I6I72_RS10805 [I6I72_10805]) or (I6I72_RS10795 [I6I72_10795] and I6I72_RS10800 [I6I72_10800] and I6I72_RS10805 [I6I72_10805]). MetaNetX MNXR103190.
- H2O + L-Prolinylglycine -> Glycine + L-Proline in the default. Aminopeptidase (pro-gly), encoded by I6I72_RS11485 [I6I72_11485]. Rhea 28799, 28800; MetaNetX MNXR95829.
- ATP + H2O + Proline-histidine-glutamine tripeptide -> ADP + H+ + Phosphate + Proline-histidine-glutamine tripeptide in the default. Tripeptide Opp3 transport, no gene assigned.
- H2O + Proline-histidine-glutamine tripeptide -> L-Glutamate + L-Histidine + L-Proline + H+ in the default. Aminopeptidase, encoded by I6I72_RS13265 [I6I72_13265].
- ATP + H2O + L-Proline -> ADP + H+ + Phosphate + L-Proline in the default. L-proline transport via ABC system, encoded by I6I72_RS12860 [I6I72_12860] or I6I72_RS13285 [I6I72_13285] or I6I72_RS13280 [I6I72_13280] or (I6I72_RS08950 [I6I72_08950] and I6I72_RS08955 [I6I72_08955] and I6I72_RS08960 [I6I72_08960] and I6I72_RS08965 [I6I72_08965]). Rhea 29815, 29816; MetaNetX MNXR103210.
- H+ (h_e) + L-Proline (pro__L_e) -> H+ (h_c) + L-Proline (pro__L_c) in the default. L proline reversible transport via proton symport, encoded by putP [I6I72_01665]. Rhea 28963, 28964; MetaNetX MNXR103211.
- Sodium (na1_e) + L-Proline (pro__L_e) -> Sodium (na1_c) + L-Proline (pro__L_c) in the default. Na+/Proline-L symporter, encoded by putP [I6I72_01665]. Rhea 28967, 28968; MetaNetX MNXR103197.
- L-Proline (pro__L_e) <-> L-Proline (pro__L_p) in the default. L-proline transport via diffusion (extracellular to periplasm), no gene assigned. MetaNetX MNXR103213.
- ATP + H2O + L-Proline -> ADP + H+ + Phosphate + L-Proline in the default. L-proline transport via ABC system (periplasm), encoded by I6I72_RS12860 [I6I72_12860] or gluA [I6I72_12500]. Rhea 29815, 29816; MetaNetX MNXR103210.
- Sodium (na1_p) + L-Proline (pro__L_p) -> Sodium (na1_c) + L-Proline (pro__L_c) in the default. Na+/Proline-L symporter (periplasm), encoded by putP [I6I72_01665]. Rhea 28967, 28968; MetaNetX MNXR103197.
- ATP + H2O + Putrescine -> ADP + H+ + Phosphate + Putrescine in the default. Putrescine transport via ABC system (EC 3.6.3.31), encoded by I6I72_RS12860 [I6I72_12860] or I6I72_RS05365 [I6I72_05365]. Rhea 29995, 29996; MetaNetX MNXR103338.
- Putrescine (ptrc_e) <-> Putrescine (ptrc_p) in the default. Putrescine transport via diffusion (extracellular to periplasm), no gene assigned. MetaNetX MNXR103339.
- ATP + H2O + Putrescine -> ADP + H+ + Phosphate + Putrescine in the default. Putrescine transport via ABC system (periplasm) (EC 3.6.3.31), encoded by I6I72_RS05980 [I6I72_05980]. Rhea 29995, 29996; MetaNetX MNXR103338.
- H+ (h_p) + Putrescine (ptrc_p) -> H+ (h_c) + Putrescine (ptrc_c) in the default. Putrescine transport in via proton symport, encoded by I6I72_RS03565 [I6I72_03565]. Rhea 28891, 28892; MetaNetX MNXR103340.
- H+ + IDP + Phosphoenolpyruvate -> ITP + Pyruvate in the default. Pyruvate kinase(5) (EC 2.7.1.40), no gene assigned. KEGG R00724; MetaNetX MNXR103374.
- Pyruvate (pyr_e) <-> Pyruvate (pyr_p) in the default. Pyruvate transport via diffusion (extracellular to periplasm), no gene assigned. MetaNetX MNXR103384.
- H+ (h_p) + Pyruvate (pyr_p) -> H+ (h_c) + Pyruvate (pyr_c) in the default. Pyruvate reversible transport via proton symport (periplasm), encoded by I6I72_RS02985 [I6I72_02985]. MetaNetX MNXR103385.
- Sodium (na1_p) + Pyruvate (pyr_p) -> Sodium (na1_c) + Pyruvate (pyr_c) in the default. Pyruvate transport via sodium symport, encoded by I6I72_RS02985 [I6I72_02985]. MetaNetX MNXR103387.
- 2 O2 + Ubiquinol-8 -> 2 H+ + 2 Superoxide anion + Ubiquinone-8 in the default. Quinol monooxygenase (Ubiquinol-8), no gene assigned. Rhea 29175, 29176; MetaNetX MNXR103392.
- 2 H+ + 2 Superoxide anion -> Hydrogen peroxide + O2 in the default. Superoxide dismutase (EC 1.15.1.1), encoded by I6I72_RS08360 [I6I72_08360]. Rhea 20696, 20697; KEGG R00275; MetaNetX MNXR104498.
- H+ (h_e) + Raffinose (raffin_e) -> H+ (h_c) + Raffinose (raffin_c) in the default. Raffinose transport in via proton symport, no gene assigned. MetaNetX MNXR103416.
- H2O + Raffinose -> D-Fructose + Melibiose in the default. Raffinose hydrolyzing enzyme (EC 3.2.1.26), encoded by I6I72_RS04785 [I6I72_04785]. MetaNetX MNXR143330.
- H+ (h_p) + Melibiose (melib_c) -> H+ (h_c) + Melibiose (melib_p) in the default. Melibiose transport in via antiport (periplasm), encoded by I6I72_RS04165 [I6I72_04165]. MetaNetX MNXR138588.
- 3 hydroxy cis myristol 7 en (R_3hcmrs7e_p) <-> 3 hydroxy cis myristol 7 en (R_3hcmrs7e_e) in the default. R 3 Hydroxy acid transport diffusion C141  extracellularperiplasm, no gene assigned.
- H+ (h_e) + Riboflavin (ribflv_e) -> H+ (h_c) + Riboflavin (ribflv_c) in the default. Riboflavin transport in via proton symport, encoded by I6I72_RS00595 [I6I72_00595]. MetaNetX MNXR104030.
- H+ (h_p) + Salmochelin-S4-Fe-III (salchs4fe_e) -> H+ (h_c) + Salmochelin-S4-Fe-III (salchs4fe_p) in the default. Salmochelin S4 Fe III transport via ton system extracellular, no gene assigned. MetaNetX MNXR104258.
- ATP + H2O + Salmochelin-S4-Fe-III -> ADP + H+ + Phosphate + Salmochelin-S4-Fe-III in the default. Salmochelin S4 Fe III transport via ABC system periplasm, encoded by (I6I72_RS06945 [I6I72_06945] and I6I72_RS06950 [I6I72_06950] and I6I72_RS04185 [I6I72_04185]) or (I6I72_RS06945 [I6I72_06945] and I6I72_RS04185 [I6I72_04185] and I6I72_RS08890 [I6I72_08890]). MetaNetX MNXR104256.
- FADH2 + 2 Salmochelin-S4-Fe-III -> FAD + 2 Fe2+ + 2 Salmochelin-S4 in the default. Salmochelin S4 Fe III reduction Fe III unloading, no gene assigned. MetaNetX MNXR104253.
- ATP + H2O + Salmochelin-S4 -> ADP + H+ + Phosphate + Salmochelin-S4 in the default. Salmochelin S4 transport via ABC system periplasm, encoded by I6I72_RS06995 [I6I72_06995] or I6I72_RS00040 [I6I72_00040]. MetaNetX MNXR104260.
- H+ (h_p) + Salmochelin-S4 (salchs4_p) -> H+ (h_c) + Salmochelin-S4 (salchs4_e) in the default. Salmochelin S4 transport secretion periplasm, no gene assigned. MetaNetX MNXR104261.
- Salicylate (salc_e) <-> Salicylate (salc_c) in the default. SALCt, no gene assigned.
- H+ (h_e) + D-Sorbitol (sbt__D_e) -> H+ (h_c) + D-Sorbitol (sbt__D_c) in the default. D sorbitol transport in via proton symport, no gene assigned. MetaNetX MNXR104291.
- ATP + H2O + Serine-glutamine-glycine tripeptide -> ADP + H+ + Phosphate + Serine-glutamine-glycine tripeptide in the default. Tripeptide transport, encoded by I6I72_RS10520 [I6I72_10520].
- H2O + Serine-glutamine-glycine tripeptide -> L-Glutamate + Glycine + L-Serine + H+ in the default. Aminopeptidase, encoded by I6I72_RS13265 [I6I72_13265].
- ATP + H2O + L-Serine -> ADP + H+ + Phosphate + L-Serine in the default. L-serine transport via ABC system, encoded by I6I72_RS12860 [I6I72_12860] or I6I72_RS13285 [I6I72_13285] or I6I72_RS13280 [I6I72_13280]. MetaNetX MNXR104351.
- H+ (h_e) + L-Serine (ser__L_e) -> H+ (h_c) + L-Serine (ser__L_c) in the default. L serine reversible transport via proton symport, encoded by I6I72_RS03640 [I6I72_03640]. Rhea 28887, 28888; MetaNetX MNXR104352.
- L-Serine (ser__L_e) <-> L-Serine (ser__L_p) in the default. L-serine transport via diffusion (extracellular to periplasm), no gene assigned. Rhea 35031, 35032; MetaNetX MNXR104354.
- H+ (h_p) + L-Serine (ser__L_p) -> H+ (h_c) + L-Serine (ser__L_c) in the default. L-serine reversible transport via proton symport (periplasm), encoded by I6I72_RS12665 [I6I72_12665] or I6I72_RS03165 [I6I72_03165]. Rhea 28887, 28888; MetaNetX MNXR104352.
- H+ (h_e) + Shikimate (skm_e) -> H+ (h_c) + Shikimate (skm_c) in the default. SKMt2, encoded by I6I72_RS08045 [I6I72_08045]. Rhea 28971, 28972; MetaNetX MNXR104393.
- Shikimate (skm_e) <-> Shikimate (skm_p) in the default. Shikimate transport via diffusion (extracellular to periplasm), no gene assigned. MetaNetX MNXR104394.
- H+ (h_p) + Shikimate (skm_p) -> H+ (h_c) + Shikimate (skm_c) in the default. Shikimate transport in via proton symport (periplasm), encoded by I6I72_RS08045 [I6I72_08045]. Rhea 28971, 28972; MetaNetX MNXR104393.
- Fe2+ + Staphyloferrin B <-> Iron bound extracellular staphyloferrin B in the default. Staphyloferrin B Mediated Iron Acquisition, encoded by I6I72_RS06965 [I6I72_06965] and I6I72_RS04185 [I6I72_04185].
- Sulfite (so3_e) <-> Sulfite (so3_p) in the default. Sulfite transport via diffusion (extracellular to periplasm), no gene assigned. MetaNetX MNXR104460.
- ATP + H2O + Sulfite -> ADP + H+ + Phosphate + Sulfite in the default. Sulfite transport via ABC system (periplasm), encoded by I6I72_RS08095 [I6I72_08095] or I6I72_RS05980 [I6I72_05980]. MetaNetX MNXR104458.
- H+ (h_e) + Sulfate (so4_e) -> H+ (h_c) + Sulfate (so4_c) in the default. Sulfate transport in via proton symport, encoded by I6I72_RS06730 [I6I72_06730]. Rhea 28574, 28575; MetaNetX MNXR104466.
- ATP + H2O + Spermidine -> ADP + H+ + Phosphate + Spermidine in the default. Spermidine transport via ABC system (EC 3.6.3.31), encoded by I6I72_RS05365 [I6I72_05365]. Rhea 29999, 30000; MetaNetX MNXR104494.
- H+ (h_p) + Spermidine (spmd_c) -> H+ (h_c) + Spermidine (spmd_p) in the default. Spermidine transport out via proton antiport (periplasm), encoded by I6I72_RS05235 [I6I72_05235]. Rhea 28735, 28736; MetaNetX MNXR104497.
- Spermidine (spmd_e) <-> Spermidine (spmd_p) in the default. Spermidine transport via diffusion (extracellular to periplasm), no gene assigned. Rhea 35039, 35040; MetaNetX MNXR104495.
- H+ (h_e) + Succinate (succ_e) -> H+ (h_c) + Succinate (succ_c) in the default. Succinate transport via proton symport, encoded by I6I72_RS01390 [I6I72_01390]. MetaNetX MNXR104622.
- H+ (h_e) + Sucrose (sucr_e) -> H+ (h_c) + Sucrose (sucr_c) in the default. Sucrose transport in via proton symport, no gene assigned. MetaNetX MNXR104640.
- H2O + Sucrose -> D-Fructose + D-Glucose in the default. Sucrose hydrolyzing enzyme (EC 2.4.1.10, 2.4.1.4, 2.4.1.9, 3.2.1.10, 3.2.1.20, 3.2.1.26, 3.2.1.48), encoded by I6I72_RS04785 [I6I72_04785]. KEGG R00801, R06087; MetaNetX MNXR104638.
- Phosphoenolpyruvate + Sucrose -> Pyruvate + Sucrose 6-phosphate in the default. Sucrose transport via PEP:Pyr PTS, encoded by I6I72_RS04780 [I6I72_04780] or (I6I72_RS12560 [I6I72_12560] and ptsP [I6I72_12575]). MetaNetX MNXR104643.
- ATP + H2O + Sulfate -> ADP + H+ + Phosphate + Sulfate in the default. Sulfate transport via ABC system (EC 3.6.3.25), encoded by I6I72_RS08095 [I6I72_08095] or I6I72_RS05980 [I6I72_05980]. Rhea 10192, 10193; MetaNetX MNXR104655.
- Sulfur (s_e) <-> Sulfur (s_c) in the default. Sulfur diffusion, spontaneous (no gene). MetaNetX MNXR138845.
- 2 S-Adenosyl-L-methionine + Dethiobiotin + Sulfur -> Biotin + 2 5'-Deoxyadenosine + 2 L-Methionine in the default. DTBTST, encoded by bioB [I6I72_06800].
- H2O + Triacylglycerol hexadecanoate -> 1,2-Diacyl-sn-glycerol (dihexadecanoyl, n-C16:0) + H+ + Hexadecanoate (n-C16:0) in the default. Triacylglycerol lipase  extracellular hexadecanoate, encoded by I6I72_RS06755 [I6I72_06755].
- 1,2-Diacyl-sn-glycerol (dihexadecanoyl, n-C16:0) + H2O -> 1 Acyl sn glycerol hexadecanoate + H+ + Hexadecanoate (n-C16:0) in the default. Diacyl sn glycerol lipase  extracellular hexadecanoate, encoded by I6I72_RS06755 [I6I72_06755].
- 1 Acyl sn glycerol hexadecanoate + H2O -> Glycerol + H+ + Hexadecanoate (n-C16:0) in the default. Acylglycerol lipase  extracellular hexadecanoate, encoded by I6I72_RS06755 [I6I72_06755].
- Hexadecanoate (n-C16:0) (hdca_e) -> Hexadecanoate (n-C16:0) (hdca_p) in the default. Hexadecanoate transport via facilitated irreversible diffusion (extracellular to periplasm), no gene assigned. Rhea 45256, 45257; MetaNetX MNXR99101.
- ATP + CoA + H+ + Hexadecanoate (n-C16:0) -> AMP + H+ + Palmitoyl-CoA (n-C16:0CoA) + Diphosphate in the default. Fatty-acid-CoA ligase (hexadecanoate transport via vectoral Co-A coupling), encoded by I6I72_RS05385 [I6I72_05385] or I6I72_RS05395 [I6I72_05395]. Rhea 51716, 51717; MetaNetX MNXR99155.
- H2O + Triacylglycerol octadecanoate -> 1,2-Diacyl-sn-glycerol (dioctadecanoyl, n-C18:0) + H+ + Octadecanoate (n-C18:0) in the default. Triacylglycerol lipase  extracellular octadecanoate, encoded by I6I72_RS06755 [I6I72_06755].
- 1,2-Diacyl-sn-glycerol (dioctadecanoyl, n-C18:0) + H2O -> 1 Acyl sn glycerol octadecanoate + H+ + Octadecanoate (n-C18:0) in the default. Diacyl sn glycerol lipase  extracellular octadecanoate, encoded by I6I72_RS06755 [I6I72_06755].
- 1 Acyl sn glycerol octadecanoate + H2O -> Glycerol + H+ + Octadecanoate (n-C18:0) in the default. Acylglycerol lipase  extracellular octadecanoate, encoded by I6I72_RS06755 [I6I72_06755].
- H2O + Triacylglycerol nC181d9 -> 1 2 Diacyl sn glycerol nC181d9 + H+ + Octadecenoate (n-C18:1) in the default. Triacylglycerol lipase  extracellular nC181d9, encoded by I6I72_RS06755 [I6I72_06755].
- 1 2 Diacyl sn glycerol nC181d9 + H2O -> 1 Acyl sn glycerol nC181d9 + H+ + Octadecenoate (n-C18:1) in the default. Diacyl sn glycerol lipase  extracellular nC181d9, encoded by I6I72_RS06755 [I6I72_06755].
- 1 Acyl sn glycerol nC181d9 + H2O -> Glycerol + H+ + Octadecenoate (n-C18:1) in the default. Acylglycerol lipase  extracellular nC181d9, encoded by I6I72_RS06755 [I6I72_06755].
- H2O + Triacylglycerol nC182d9d12 -> 1 2 Diacyl sn glycerol nC182d9d12 + H+ + Linoleic acid (all cis C18:2) n-6 in the default. Triacylglycerol lipase  extracellular nC181d9d12, encoded by I6I72_RS06755 [I6I72_06755].
- 1 2 Diacyl sn glycerol nC182d9d12 + H2O -> 1 Acyl sn glycerol nC182d9d12 + H+ + Linoleic acid (all cis C18:2) n-6 in the default. Diacyl sn glycerol lipase  extracellular nC181d9d12, encoded by I6I72_RS06755 [I6I72_06755].
- 1 Acyl sn glycerol nC182d9d12 + H2O -> Glycerol + H+ + Linoleic acid (all cis C18:2) n-6 in the default. Acylglycerol lipase  extracellular nC181d9d12, encoded by I6I72_RS06755 [I6I72_06755].
- 3 H+ (h_p) + D-tartrate (tartr__D_p) -> 3 H+ (h_c) + D-tartrate (tartr__D_c) in the default. D-tartrate transport via proton symport (3 H) (periplasm), encoded by I6I72_RS00030 [I6I72_00030]. MetaNetX MNXR104725.
- ATP + H2O + Taurine -> ADP + H+ + Phosphate + Taurine in the default. Taurine transport via ABC system (EC 3.6.3.36), encoded by I6I72_RS08095 [I6I72_08095]. Rhea 14613, 14614; MetaNetX MNXR104732.
- Reduced FMN + O2 + Taurine + H+ -> Aminoacetaldehyde + FMN C17H19N4O9P + H2O + Sulfite in the default. FMNH2 dependent monooxygenase, no gene assigned. MetaNetX MNXR99498.
- Thiocyanate (tcynt_e) <-> Thiocyanate (tcynt_p) in the default. Thiocyanate transport via diffusion (extracellular to periplasm), no gene assigned. MetaNetX MNXR104749.
- Thiocyanate (tcynt_p) <-> Thiocyanate (tcynt_c) in the default. Thiocyanate transport via diffusion  periplasm to periplasm, spontaneous (no gene).
- ATP + H2O + Thiamin -> ADP + H+ + Phosphate + Thiamin in the default. Thiamine transport via ABC system, encoded by I6I72_RS04935 [I6I72_04935] and I6I72_RS04940 [I6I72_04940]. MetaNetX MNXR138862.
- ATP + Thiamin -> AMP + H+ + Thiamine diphosphate in the default. Thiamine diphosphokinase (EC 2.7.6.2), encoded by steA [I6I72_13535]. MetaNetX MNXR138867.
- L-Allo-threonine -> Acetaldehyde + Glycine in the default. L-allo-Threonine Aldolase, no gene assigned.
- ATP + H2O + L-Threonine -> ADP + H+ + Phosphate + L-Threonine in the default. L-threonine transport via ABC system, encoded by I6I72_RS12860 [I6I72_12860] or I6I72_RS13285 [I6I72_13285] or I6I72_RS13280 [I6I72_13280]. MetaNetX MNXR104849.
- H+ (h_e) + L-Threonine (thr__L_e) -> H+ (h_c) + L-Threonine (thr__L_c) in the default. L threonine reversible transport via proton symport, encoded by thrE [I6I72_09455]. Rhea 28883, 28884; MetaNetX MNXR104850.
- ATP + H2O + Trehalose -> ADP + H+ + Phosphate + Trehalose in the default. Trehalose  transport via ABC system, encoded by I6I72_RS03950 [I6I72_03950] and I6I72_RS03945 [I6I72_03945]. MetaNetX MNXR104930.
- Phosphoenolpyruvate + Trehalose -> Pyruvate + Alpha,alpha'-Trehalose 6-phosphate in the default. Trehalose transport via PEP:Pyr PTS (EC 2.7.1.69), encoded by (I6I72_RS12560 [I6I72_12560] and ptsP [I6I72_12575]) or (I6I72_RS12560 [I6I72_12560] and ptsP [I6I72_12575] and I6I72_RS04780 [I6I72_04780]). MetaNetX MNXR104931.
- ATP + H2O + L-Tryptophan -> ADP + H+ + Phosphate + L-Tryptophan in the default. TRPabc, encoded by I6I72_RS12860 [I6I72_12860] or I6I72_RS13285 [I6I72_13285] or I6I72_RS13280 [I6I72_13280].
- ATP + H2O + Thiosulfate -> ADP + H+ + Phosphate + Thiosulfate in the default. Thiosulfate transport via ABC system (EC 3.6.3.25), encoded by I6I72_RS08095 [I6I72_08095]. Rhea 29871, 29872; MetaNetX MNXR104964.
- ATP + H2O + L-Tyrosine -> ADP + H+ + Phosphate + L-Tyrosine in the default. TYRabc, encoded by I6I72_RS12860 [I6I72_12860] or I6I72_RS13285 [I6I72_13285] or I6I72_RS13280 [I6I72_13280].
- L-Tyrosine (tyr__L_e) <-> L-Tyrosine (tyr__L_p) in the default. L-tyrosine transport via diffusion (extracellular to periplasm), no gene assigned. MetaNetX MNXR105002.